MNXR167588: very-long-chain (3R)-3-hydroxyacyl-CoA dehydratase

Reaction: (2E)-octacosenoyl-CoA + H2O = (3R)-hydroxyoctacosanoyl-CoA
Mass and charge balanced.
Compounds:
- (2E)-octacosenoyl-CoA (MNXM145960; chebi:76383), C49H84N7O17P3S, charge -4, SMILES CCCCCCCCCCCCCCCCCCCCCCCCC/C=C/C(=O)SCCNC(=O)CCNC(=O)[C@H](O)C(C)(C)COP(=O)([O-])OP(=O)([O-])OC[C@H]1O[C@@H](N2C=NC3=C2N=CN=C3N)[C@H](O)[C@@H]1OP(=O)([O-])[O-]
- H2O (WATER; mnx:WATER), H2O, charge 0, SMILES [H]O[H]
- (3R)-hydroxyoctacosanoyl-CoA (MNXM146012; chebi:76382), C49H86N7O18P3S, charge -4, SMILES CCCCCCCCCCCCCCCCCCCCCCCCC[C@@H](O)CC(=O)SCCNC(=O)CCNC(=O)[C@H](O)C(C)(C)COP(=O)([O-])OP(=O)([O-])OC[C@H]1O[C@@H](N2C=NC3=C2N=CN=C3N)[C@H](O)[C@@H]1OP(=O)([O-])[O-]
EC numbers: 4.2.1.134 (very-long-chain (3R)-3-hydroxyacyl-CoA dehydratase)

The same reaction in each source database:
- MetaCyc RXN-20334: (3R)-3-hydroxyoctacosanoyl-CoA => trans-octacos-2-enoyl-CoA + H2O
- Rhea 39223: (3R)-hydroxyoctacosanoyl-CoA = (2E)-octacosenoyl-CoA + H2O
